Category: Multi-pass membrane protein
Organism: Homo sapiens
Source: UniProt location, features

Members (2824):
A8MWL6, ABCA1, ABCA10, ABCA12, ABCA13, ABCA2, ABCA3, ABCA4, ABCA5, ABCA6, ABCA7, ABCA8, ABCA9, ABCB1, ABCB10, ABCB11, ABCB4, ABCB5, ABCB6, ABCB7, ABCB8, ABCB9, ABCC1, ABCC10, ABCC11, ABCC12, ABCC2, ABCC3, ABCC4, ABCC5, ABCC6, ABCC8, ABCC9, ABCD1, ABCD2, ABCD3, ABCD4, ABCG1, ABCG2, ABCG4, ABCG5, ABCG8, ABHD16A, ACER1, ACER2, ACER3, ACKR1, ACKR2, ACKR3, ACKR4
ADCY1, ADCY2, ADCY3, ADCY4, ADCY5, ADCY6, ADCY7, ADCY8, ADCY9, ADCYAP1R1, ADGRA1, ADGRA2, ADGRA3, ADGRB1, ADGRB2, ADGRB3, ADGRD1, ADGRD2, ADGRE1, ADGRE2, ADGRE3, ADGRE4P, ADGRE5, ADGRF1, ADGRF2P, ADGRF3, ADGRF4, ADGRF5, ADGRG1, ADGRG2, ADGRG3, ADGRG4, ADGRG5, ADGRG6, ADGRG7, ADGRL1, ADGRL2, ADGRL3, ADGRL4, ADGRV1, ADIPOR1, ADIPOR2, ADORA1, ADORA2A, ADORA2B, ADORA3, ADRA1A, ADRA1B, ADRA1D, ADRA2A
ADRA2B, ADRA2C, ADRB1, ADRB2, ADRB3, ADTRP, AFG3L2, AGMO, AGPAT1, AGPAT2, AGPAT3, AGPAT4, AGPAT5, AGTR1, AGTR2, AGTRAP, AIG1, ALG10, ALG10B, ALG12, ALG3, ALG6, ALG8, ALG9, ALOX5AP, AMFR, ANKH, ANO1, ANO10, ANO2, ANO3, ANO4, ANO5, ANO6, ANO7, ANO8, ANO9, APH1A, APH1B, APOLD1, APOOL, AQP1, AQP10, AQP11, AQP12A, AQP12B, AQP2, AQP3, AQP4, AQP5
AQP6, AQP7, AQP7B, AQP8, AQP9, ARL6IP1, ARL6IP5, ARL6IP6, ARSH, ARV1, ASIC1, ASIC2, ASIC3, ASIC4, ASIC5, ASTN1, ASTN2, ATG9A, ATG9B, ATL1, ATL2, ATL3, ATP10A, ATP10B, ATP10D, ATP11A, ATP11B, ATP11C, ATP12A, ATP13A1, ATP13A2, ATP13A3, ATP13A4, ATP13A5, ATP1A1, ATP1A2, ATP1A3, ATP1A4, ATP2A1, ATP2A2, ATP2A3, ATP2B1, ATP2B2, ATP2B3, ATP2B4, ATP2C1, ATP2C2, ATP4A, ATP5MC1, ATP5MC2
ATP5MC3, ATP6V0A1, ATP6V0A2, ATP6V0A4, ATP6V0B, ATP6V0C, ATP6V0E1, ATP6V0E2, ATP7A, ATP7B, ATP8A1, ATP8A2, ATP8B1, ATP8B2, ATP8B3, ATP8B4, ATP9A, ATP9B, ATRAID, AVPR1A, AVPR1B, AVPR2, AWAT1, AWAT2, BCAP29, BCAP31, BDKRB1, BDKRB2, BEST1, BEST2, BEST3, BEST4, BFAR, BLCAP, BRI3, BRI3BP, BRICD5, BRS3, BSCL2, BSND, C3AR1, C5AR1, C5AR2, C6, C8A, C8B, C9, C9JQL5, CACFD1, CACNA1A
CACNA1B, CACNA1C, CACNA1D, CACNA1E, CACNA1F, CACNA1G, CACNA1H, CACNA1I, CACNA1S, CACNG1, CACNG2, CACNG3, CACNG4, CACNG5, CACNG6, CACNG7, CACNG8, CALCR, CALCRL, CALHM1, CALHM2, CALHM3, CALHM4, CALHM5, CALHM6, CAMLG, CASD1, CASR, CATSPER1, CATSPER2, CATSPER3, CATSPER4, CCDC51, CCKAR, CCKBR, CCR1, CCR10, CCR2, CCR3, CCR4, CCR5, CCR6, CCR7, CCR8, CCR9, CCRL2, CD151, CD36, CD37, CD47
CD53, CD63, CD81, CD82, CD9, CDAN1, CDIPT, CDS1, CDS2, CELSR1, CELSR2, CELSR3, CEPT1, CERS1, CERS2, CERS3, CERS4, CERS5, CERS6, CFTR, CH25H, CHPT1, CHRFAM7A, CHRM1, CHRM2, CHRM3, CHRM4, CHRM5, CHRNA1, CHRNA10, CHRNA2, CHRNA3, CHRNA4, CHRNA5, CHRNA6, CHRNA7, CHRNA9, CHRNB1, CHRNB2, CHRNB3, CHRNB4, CHRND, CHRNE, CHRNG, CKLF, CLCC1, CLCN1, CLCN2, CLCN3, CLCN4
CLCN5, CLCN6, CLCN7, CLCNKA, CLCNKB, CLDN1, CLDN10, CLDN11, CLDN12, CLDN14, CLDN15, CLDN16, CLDN17, CLDN18, CLDN19, CLDN2, CLDN20, CLDN22, CLDN23, CLDN24, CLDN25, CLDN3, CLDN34, CLDN4, CLDN5, CLDN6, CLDN7, CLDN8, CLDN9, CLDND1, CLDND2, CLN3, CLN6, CLN8, CLPTM1, CLPTM1L, CLRN1, CLRN2, CLRN3, CMKLR1, CMKLR2, CMTM1, CMTM2, CMTM3, CMTM4, CMTM5, CMTM6, CMTM7, CMTM8, CNEP1R1
CNGA1, CNGA2, CNGA3, CNGA4, CNGB1, CNGB3, CNIH1, CNIH2, CNIH3, CNIH4, CNNM1, CNNM2, CNNM3, CNNM4, CNR1, CNR2, COX10, COX15, COX18, COX20, CPLANE1, CPT1A, CPT1B, CPT1C, CRELD1, CRHR1, CRHR2, CRLS1, CSMD3, CTAGE1, CTNS, CWH43, CX3CR1, CXCR1, CXCR2, CXCR3, CXCR4, CXCR5, CXCR6, CXorf1, CYB561, CYB561A3, CYB561D1, CYB561D2, CYBA, CYBB, CYBRD1, CYP19A1, CYP2D7, CYP2U1
CYP39A1, CYP7B1, CYSLTR1, CYSLTR2, DAD1, DAGLA, DAGLB, DCAF17, DCHS2, DCST1, DCST2, DCSTAMP, DEGS1, DEGS2, DERL1, DERL2, DERL3, DGAT1, DGAT2, DGAT2L6, DHCR7, DHRS3, DISP1, DISP2, DISP3, DMAC1, DNAJC14, DNAJC22, DNAJC25, DOLK, DOLPP1, DPAGT1, DPM2, DPM3, DPY19L1, DPY19L2, DPY19L2P1, DPY19L2P2, DPY19L3, DPY19L4, DRAM1, DRAM2, DRD1, DRD2, DRD3, DRD4, DRD5, DSE, DSEL, DUOX1
DUOX2, DUOXA1, DUOXA2, EBP, EBPL, EDNRA, EDNRB, EI24, ELOVL1, ELOVL2, ELOVL3, ELOVL4, ELOVL5, ELOVL6, ELOVL7, EMC3, EMC4, EMC6, EMP1, EMP2, EMP3, ENTPD1, ENTPD2, ENTPD3, ENTPD4, ENTPD7, ENTPD8, ENTREP2, ENTREP3, ERG28, ERGIC1, ERGIC2, ERGIC3, ERMARD, ERMP1, ERVV-2, ESYT1, ESYT2, ESYT3, F2R, F2RL1, F2RL2, F2RL3, FA2H, FADS1, FADS2, FADS2B, FADS3, FADS6, FAIM2
FAM168B, FAM210B, FAM87A, FAM8A1, FAXDC2, FDFT1, FFAR1, FFAR2, FFAR3, FFAR4, FITM1, FITM2, FLVCR1, FLVCR2, FMR1NB, FPR1, FPR2, FPR3, FRRS1, FSHR, FUNDC1, FUNDC2, FZD1, FZD10, FZD2, FZD3, FZD4, FZD5, FZD6, FZD7, FZD8, FZD9, G6PC1, G6PC2, G6PC3, GABBR1, GABBR2, GABRA1, GABRA2, GABRA3, GABRA4, GABRA5, GABRA6, GABRB1, GABRB2, GABRB3, GABRD, GABRE, GABRG1, GABRG2
GABRG3, GABRP, GABRQ, GABRR1, GABRR2, GABRR3, GALR1, GALR2, GALR3, GCGR, GDAP1, GDE1, GDPD1, GDPD2, GDPD3, GDPD4, GDPD5, GET1, GGCX, GHITM, GHRHR, GHSR, GIPR, GJA1, GJA10, GJA3, GJA4, GJA5, GJA8, GJA9, GJB1, GJB2, GJB3, GJB4, GJB5, GJB6, GJB7, GJC1, GJC2, GJC3, GJD2, GJD3, GJD4, GJE1, GLP1R, GLP2R, GLRA1, GLRA2, GLRA3, GLRB
GNRHR, GNRHR2, GOLT1A, GOLT1B, GPAA1, GPAT2, GPAT3, GPAT4, GPBAR1, GPER1, GPM6A, GPM6B, GPR101, GPR107, GPR108, GPR119, GPR12, GPR132, GPR135, GPR137, GPR137B, GPR137C, GPR139, GPR141, GPR142, GPR143, GPR146, GPR148, GPR149, GPR15, GPR150, GPR151, GPR152, GPR153, GPR155, GPR156, GPR157, GPR158, GPR160, GPR161, GPR162, GPR17, GPR171, GPR173, GPR174, GPR176, GPR179, GPR18, GPR180, GPR182
GPR183, GPR19, GPR20, GPR21, GPR22, GPR25, GPR26, GPR27, GPR3, GPR31, GPR32, GPR32P1, GPR33, GPR34, GPR35, GPR37, GPR37L1, GPR39, GPR4, GPR42, GPR45, GPR50, GPR52, GPR55, GPR6, GPR61, GPR62, GPR63, GPR65, GPR68, GPR75, GPR78, GPR82, GPR83, GPR84, GPR85, GPR87, GPR88, GPR89A, GPR89B, GPRC5A, GPRC5B, GPRC5C, GPRC5D, GPRC6A, GRAMD4, GRIA1, GRIA2, GRIA3, GRIA4
GRID1, GRID2, GRIK1, GRIK2, GRIK3, GRIK4, GRIK5, GRIN1, GRIN2A, GRIN2B, GRIN2C, GRIN2D, GRIN3A, GRIN3B, GRINA, GRM1, GRM2, GRM3, GRM4, GRM5, GRM6, GRM7, GRM8, GRPR, GSDMA, GSDMC, GSDME, GSG1, GSG1L, GSG1L2, HACD1, HACD2, HACD3, HACD4, HAS1, HAS2, HAS3, HCAR1, HCAR2, HCAR3, HCN1, HCN2, HCN3, HCN4, HCRTR1, HCRTR2, HERPUD1, HGSNAT, HHAT, HHATL
HIGD1A, HIGD1B, HIGD1C, HIGD2A, HIGD2B, HM13, HMGCR, HRH1, HRH2, HRH3, HRH4, HSD17B12, HSD3B7, HTR1A, HTR1B, HTR1D, HTR1E, HTR1F, HTR2A, HTR2B, HTR2C, HTR3A, HTR3B, HTR3C, HTR3D, HTR3E, HTR4, HTR5A, HTR6, HTR7, HVCN1, HYAL4, ICMT, IER3IP1, IFI27, IFI27L1, IFI27L2, IFI6, IFITM10, IFITM5, IGSF1, INSIG1, INSIG2, INTS5, ITPR1, ITPR2, ITPR3, JAGN1, JKAMP, KCNA1
KCNA10, KCNA2, KCNA3, KCNA4, KCNA5, KCNA6, KCNA7, KCNB1, KCNB2, KCNC1, KCNC2, KCNC3, KCNC4, KCND1, KCND2, KCND3, KCNF1, KCNG1, KCNG2, KCNG3, KCNG4, KCNH1, KCNH2, KCNH3, KCNH4, KCNH5, KCNH6, KCNH7, KCNH8, KCNJ1, KCNJ10, KCNJ11, KCNJ12, KCNJ13, KCNJ14, KCNJ15, KCNJ16, KCNJ18, KCNJ2, KCNJ3, KCNJ4, KCNJ5, KCNJ6, KCNJ8, KCNJ9, KCNK1, KCNK10, KCNK12, KCNK13, KCNK15
KCNK16, KCNK17, KCNK18, KCNK2, KCNK3, KCNK4, KCNK5, KCNK6, KCNK7, KCNK9, KCNMA1, KCNMB1, KCNMB2, KCNMB3, KCNMB4, KCNN1, KCNN2, KCNN3, KCNN4, KCNQ1, KCNQ2, KCNQ3, KCNQ4, KCNQ5, KCNS1, KCNS2, KCNS3, KCNT1, KCNT2, KCNU1, KCNV1, KCNV2, KDELR1, KDELR2, KDELR3, KDSR, KHDC1, KIAA0319L, KIAA1549, KIDINS220, KISS1R, KMO, KNCN, KRT10-AS1, KRTCAP2, KRTCAP3, LAPTM4A, LAPTM4B, LAPTM5, LBR
LCLAT1, LDAF1, LEMD2, LEMD3, LEPROT, LEPROTL1, LGR4, LGR5, LGR6, LHCGR, LHFPL1, LHFPL2, LHFPL3, LHFPL4, LHFPL5, LHFPL6, LHFPL7, LIM2, LINC00477, LINC02912, LMBR1, LMBR1L, LMBRD1, LMBRD2, LMF1, LMF2, LMTK2, LPAR1, LPAR2, LPAR3, LPAR4, LPAR5, LPAR6, LPCAT3, LPCAT4, LPGAT1, LRRC66, LRRC8A, LRRC8B, LRRC8C, LRRC8D, LRRC8E, LTB4R, LTB4R2, LTC4S, LYSET, MACO1, MAGT1, MAL, MAL2
MALL, MARCHF1, MARCHF11, MARCHF2, MARCHF3, MARCHF4, MARCHF5, MARCHF6, MARCHF8, MARCHF9, MARVELD1, MARVELD2, MARVELD3, MAS1, MAS1L, MBOAT1, MBOAT2, MBOAT4, MBOAT7, MBTPS2, MC1R, MC2R, MC3R, MC4R, MC5R, MCHR1, MCHR2, MCOLN1, MCOLN2, MCOLN3, MCTP1, MCTP2, MCU, MCUB, MCUR1, MEST, MFN1, MFN2, MFSD1, MFSD10, MFSD11, MFSD12, MFSD13A, MFSD14A, MFSD14B, MFSD14CP, MFSD2A, MFSD2B, MFSD3, MFSD4A
MFSD4B, MFSD5, MFSD6, MFSD6L, MFSD8, MFSD9, MGST1, MGST2, MGST3, MIGA2, MIP, MLC1, MLNR, MMD, MMD2, MMGT1, MOG, MOGAT1, MOGAT2, MOGAT3, MOSMO, MOSPD1, MOSPD3, MPC1, MPC1L, MPC2, MPDU1, MPEG1, MPPE1, MPV17, MPV17L, MPV17L2, MRGPRD, MRGPRE, MRGPRF, MRGPRG, MRGPRX1, MRGPRX2, MRGPRX3, MRGPRX4, MROH7, MRS2, MS4A1, MS4A10, MS4A12, MS4A13, MS4A14, MS4A15, MS4A18, MS4A2
MS4A3, MS4A4A, MS4A4E, MS4A5, MS4A6A, MS4A6E, MS4A7, MS4A8, MSMO1, MT-ATP6, MT-CO1, MT-CO2, MT-CO3, MT-CYB, MT-ND1, MT-ND2, MT-ND3, MT-ND4, MT-ND4L, MT-ND5, MT-ND6, MTCH1, MTCH2, MTFP1, MTNR1A, MTNR1B, MUL1, MYADM, MYADML2, MYMK, NALCN, NALF1, NALF2, NDC1, NDFIP1, NDFIP2, NINJ1, NINJ2, NIPA1, NIPA2, NIPAL1, NIPAL2, NIPAL3, NIPAL4, NKAIN1, NKAIN2, NKAIN3, NKAIN4, NKG7, NKPD1
NMBR, NMUR1, NMUR2, NOC4L, NOX1, NOX3, NOX4, NOX5, NPBWR1, NPBWR2, NPC1, NPC1L1, NPFFR1, NPFFR2, NPSR1, NPY1R, NPY2R, NPY4R, NPY4R2, NPY5R, NPY6R, NRM, NRSN1, NRSN2, NTSR1, NTSR2, NUS1, NYNRIN, OCA2, OCLN, OCSTAMP, ODF4, ODR4, OPN1LW, OPN1MW, OPN1MW2, OPN1MW3, OPN1SW, OPN3, OPN4, OPN5, OPRD1, OPRK1, OPRL1, OPRM1, OR10A2, OR10A3, OR10A4, OR10A5, OR10A6
OR10A7, OR10AC1, OR10AD1, OR10AG1, OR10C1, OR10D3, OR10D4P, OR10G2, OR10G3, OR10G4, OR10G6, OR10G7, OR10G8, OR10G9, OR10H1, OR10H2, OR10H3, OR10H4, OR10H5, OR10J1, OR10J3, OR10J4, OR10J5, OR10J6P, OR10K1, OR10K2, OR10P1, OR10Q1, OR10R2, OR10S1, OR10T2, OR10V1, OR10W1, OR10X1, OR10Z1, OR11A1, OR11G2, OR11H1, OR11H12, OR11H2, OR11H4, OR11H6, OR11H7, OR11L1, OR12D1, OR12D2, OR12D3, OR13A1, OR13C2, OR13C3
OR13C4, OR13C5, OR13C6P, OR13C7, OR13C8, OR13C9, OR13D1, OR13F1, OR13G1, OR13H1, OR13J1, OR14A16, OR14A2, OR14C36, OR14I1, OR14J1, OR14K1, OR14L1, OR1A1, OR1A2, OR1B1, OR1C1, OR1D2, OR1D4, OR1D5, OR1E1, OR1E2, OR1E3, OR1F1, OR1F12P, OR1F2P, OR1G1, OR1I1, OR1J1, OR1J2, OR1J4, OR1K1, OR1L1, OR1L3, OR1L4, OR1L6, OR1L8, OR1M1, OR1N1, OR1N2, OR1P1, OR1Q1, OR1S1, OR1S2, OR2A1
OR2A12, OR2A14, OR2A2, OR2A25, OR2A4, OR2A5, OR2A7, OR2AE1, OR2AG1, OR2AG2, OR2AJ1, OR2AK2, OR2AP1, OR2AT4, OR2B11, OR2B2, OR2B3, OR2B6, OR2B8, OR2C1, OR2C3, OR2D2, OR2D3, OR2F1, OR2F2, OR2G2, OR2G3, OR2G6, OR2H1, OR2H2, OR2I1, OR2J1, OR2J2, OR2J3, OR2K2, OR2L13, OR2L2, OR2L3, OR2L5, OR2L8, OR2M2, OR2M3, OR2M4, OR2M5, OR2M7, OR2S2, OR2T1, OR2T10, OR2T11, OR2T12
OR2T2, OR2T27, OR2T29, OR2T3, OR2T33, OR2T34, OR2T35, OR2T4, OR2T5, OR2T6, OR2T7, OR2T8, OR2V1, OR2V2, OR2W1, OR2W3, OR2W5P, OR2W6P, OR2Y1, OR2Z1, OR3A1, OR3A2, OR3A3, OR3A4P, OR4A15, OR4A16, OR4A47, OR4A4P, OR4A5, OR4A8, OR4B1, OR4C11, OR4C12, OR4C13, OR4C15, OR4C16, OR4C3, OR4C45, OR4C46, OR4C5, OR4C6, OR4D1, OR4D10, OR4D11, OR4D2, OR4D5, OR4D6, OR4D9, OR4E1, OR4E2
OR4F15, OR4F17, OR4F21, OR4F3, OR4F4, OR4F5, OR4F6, OR4K1, OR4K13, OR4K14, OR4K15, OR4K17, OR4K2, OR4K3, OR4K5, OR4L1, OR4M1, OR4M2, OR4M2B, OR4N2, OR4N4, OR4N4C, OR4N5, OR4P4, OR4Q2, OR4Q3, OR4S1, OR4S2, OR4X1, OR4X2, OR51A2, OR51A4, OR51A7, OR51B2, OR51B4, OR51B5, OR51B6, OR51C1, OR51D1, OR51E1, OR51E2, OR51F1, OR51F2, OR51G1, OR51G2, OR51H1, OR51I1, OR51I2, OR51J1, OR51L1
OR51M1, OR51Q1, OR51S1, OR51T1, OR51V1, OR52A1, OR52A4P, OR52A5, OR52B2, OR52B4, OR52B6, OR52D1, OR52E1, OR52E2, OR52E4, OR52E5, OR52E6, OR52E8, OR52H1, OR52I1, OR52I2, OR52J3, OR52K1, OR52K2, OR52L1, OR52L2P, OR52M1, OR52N1, OR52N2, OR52N4, OR52N5, OR52P1, OR52R1, OR52W1, OR52Z1P, OR56A1, OR56A3, OR56A4, OR56A5, OR56B1, OR56B2, OR56B4, OR5A1, OR5A2, OR5AC1, OR5AC2, OR5AK2, OR5AK3P, OR5AL1, OR5AN1
OR5AP2, OR5AR1, OR5AS1, OR5AU1, OR5B12, OR5B17, OR5B2, OR5B21, OR5B3, OR5BS1, OR5C1, OR5D13, OR5D14, OR5D16, OR5D18, OR5F1, OR5G3, OR5H1, OR5H14, OR5H15, OR5H2, OR5H6, OR5H8, OR5I1, OR5J2, OR5K1, OR5K2, OR5K3, OR5K4, OR5L1, OR5L2, OR5M1, OR5M10, OR5M11, OR5M3, OR5M8, OR5M9, OR5P2, OR5P3, OR5T1, OR5T2, OR5T3, OR5V1, OR5W2, OR6A2, OR6B1, OR6B2, OR6B3, OR6C1, OR6C2
OR6C3, OR6C4, OR6C6, OR6C65, OR6C68, OR6C70, OR6C74, OR6C75, OR6C76, OR6F1, OR6J1, OR6K2, OR6K3, OR6K6, OR6M1, OR6N1, OR6N2, OR6P1, OR6Q1, OR6S1, OR6T1, OR6V1, OR6X1, OR6Y1, OR7A10, OR7A17, OR7A2P, OR7A5, OR7C1, OR7C2, OR7D2, OR7D4, OR7E24, OR7G1, OR7G2, OR7G3, OR8A1, OR8B12, OR8B2, OR8B3, OR8B4, OR8B8, OR8D1, OR8D2, OR8D4, OR8G1, OR8G2P, OR8G3, OR8G5, OR8H1
OR8H2, OR8H3, OR8I2, OR8J1, OR8J2, OR8J3, OR8K1, OR8K3, OR8K5, OR8S1, OR8U1, OR8U3, OR8U8, OR8U9, OR9A1P, OR9A2, OR9A4, OR9G1, OR9G4, OR9G9, OR9H1, OR9I1, OR9K2, OR9Q1, OR9Q2, ORAI1, ORAI2, ORAI3, ORMDL1, ORMDL2, ORMDL3, OSTC, OTOP1, OTOP2, OTOP3, OXA1L, OXER1, OXGR1, OXTR, P2RX1, P2RX2, P2RX3, P2RX4, P2RX5, P2RX6, P2RX7, P2RY1, P2RY10, P2RY11, P2RY12
P2RY13, P2RY14, P2RY2, P2RY4, P2RY6, P2RY8, PACC1, PANX1, PANX2, PANX3, PAPPA-AS1, PAQR3, PAQR4, PAQR5, PAQR6, PAQR7, PAQR8, PAQR9, PARL, PCNX1, PCNX2, PCNX3, PCNX4, PDE3A, PDE3B, PEDS1, PERP, PEX10, PEX11A, PEX11G, PEX12, PEX13, PEX16, PEX2, PEX3, PGAP1, PGAP2, PGAP3, PGAP4, PGAP6, PHTF1, PHTF2, PIEZO1, PIEZO2, PIGB, PIGC, PIGF, PIGG, PIGM, PIGN
PIGO, PIGP, PIGQ, PIGS, PIGU, PIGV, PIGW, PIGY, PIGZ, PIP4P1, PIP4P2, PIRT, PKD1, PKD1L1, PKD1L2, PKD1L3, PKD2, PKD2L1, PKD2L2, PKDREJ, PLGRKT, PLLP, PLP1, PLP2, PLPP1, PLPP2, PLPP3, PLPP4, PLPP5, PLPP6, PLPP7, PLPPR1, PLPPR2, PLPPR3, PLPPR4, PLPPR5, PMIS2, PMP22, PNPLA2, POMT1, POMT2, POPDC1, POPDC2, POPDC3, PORCN, PRAF2, PRF1, PRLHR, PROKR1, PROKR2
PROM1, PROM2, PRPH2, PRRT1B, PRRT3, PRRT4, PSEN1, PSEN2, PSENEN, PTAFR, PTCH1, PTCH2, PTCHD1, PTCHD3, PTCHD4, PTDSS1, PTDSS2, PTGDR, PTGDR2, PTGER1, PTGER2, PTGER3, PTGER4, PTGES, PTGFR, PTGIR, PTH1R, PTH2R, PTPN5, PVRIG, PXMP2, PXMP4, Q6UWF5, QRFPR, RAB5IF, RABAC1, RCE1, RDH8, REEP1, REEP2, REEP3, REEP4, REEP5, REEP6, RER1, RETREG1, RETREG2, RETREG3, RFT1, RGR
RHAG, RHBDD1, RHBDD2, RHBDD3, RHBDF1, RHBDF2, RHBDL1, RHBDL2, RHBDL3, RHBG, RHCE, RHCG, RHD, RHO, RNASEK, RNF103, RNF112, RNF121, RNF139, RNF145, RNF170, RNF175, RNF182, RNF185, RNF186, RNF19A, RNF19B, RNF215, RNF228, RNF26, RNF5, RNFT1, RNFT2, ROM1, RPN2, RRH, RTL1, RTN1, RTN2, RTN3, RTN4, RXFP1, RXFP2, RXFP3, RXFP4, RYR1, RYR2, RYR3, S1PR1, S1PR2
S1PR3, S1PR4, S1PR5, SACM1L, SAMD8, SAMM50, SC5D, SCAMP1, SCAMP2, SCAMP3, SCAMP4, SCAMP5, SCAP, SCARB1, SCARB2, SCD, SCD5, SCN10A, SCN11A, SCN1A, SCN2A, SCN3A, SCN4A, SCN5A, SCN7A, SCN8A, SCN9A, SCNN1A, SCNN1B, SCNN1D, SCNN1G, SCTR, SDHC, SDHD, SDIM1, SDR16C5, SDR42E1, SEC22A, SEC22C, SEC61A1, SEC61A2, SEC62, SEC63, SELENOI, SERINC1, SERINC2, SERINC3, SERINC4, SERINC5, SFT2D1
SFT2D2, SFT2D3, SFXN1, SFXN2, SFXN3, SFXN4, SFXN5, SGMS1, SGMS2, SGPP1, SGPP2, SHISAL2A, SIDT1, SIDT2, SLC10A1, SLC10A2, SLC10A3, SLC10A4, SLC10A5, SLC10A6, SLC10A7, SLC11A1, SLC11A2, SLC12A1, SLC12A2, SLC12A3, SLC12A4, SLC12A5, SLC12A6, SLC12A7, SLC12A8, SLC12A9, SLC13A1, SLC13A2, SLC13A3, SLC13A4, SLC13A5, SLC14A1, SLC14A2, SLC15A1, SLC15A2, SLC15A3, SLC15A4, SLC15A5, SLC16A1, SLC16A10, SLC16A11, SLC16A12, SLC16A13, SLC16A14
SLC16A2, SLC16A3, SLC16A4, SLC16A5, SLC16A6, SLC16A7, SLC16A8, SLC16A9, SLC17A1, SLC17A2, SLC17A3, SLC17A4, SLC17A5, SLC17A6, SLC17A7, SLC17A8, SLC17A9, SLC18A1, SLC18A2, SLC18A3, SLC18B1, SLC19A1, SLC19A2, SLC19A3, SLC1A1, SLC1A2, SLC1A3, SLC1A4, SLC1A5, SLC1A6, SLC1A7, SLC20A1, SLC20A2, SLC22A1, SLC22A10, SLC22A11, SLC22A12, SLC22A13, SLC22A14, SLC22A15, SLC22A16, SLC22A17, SLC22A2, SLC22A20P, SLC22A23, SLC22A24, SLC22A25, SLC22A3, SLC22A31, SLC22A4
SLC22A5, SLC22A6, SLC22A7, SLC22A8, SLC22A9, SLC23A1, SLC23A2, SLC23A3, SLC24A1, SLC24A2, SLC24A3, SLC24A4, SLC24A5, SLC25A1, SLC25A10, SLC25A11, SLC25A12, SLC25A13, SLC25A14, SLC25A15, SLC25A16, SLC25A17, SLC25A18, SLC25A19, SLC25A2, SLC25A20, SLC25A21, SLC25A22, SLC25A23, SLC25A24, SLC25A25, SLC25A26, SLC25A27, SLC25A28, SLC25A29, SLC25A3, SLC25A30, SLC25A31, SLC25A32, SLC25A33, SLC25A34, SLC25A35, SLC25A36, SLC25A37, SLC25A38, SLC25A39, SLC25A4, SLC25A40, SLC25A41, SLC25A42
SLC25A43, SLC25A44, SLC25A45, SLC25A46, SLC25A47, SLC25A48, SLC25A5, SLC25A51, SLC25A52, SLC25A53, SLC25A6, SLC26A1, SLC26A10P, SLC26A11, SLC26A2, SLC26A3, SLC26A4, SLC26A5, SLC26A6, SLC26A7, SLC26A8, SLC26A9, SLC27A2, SLC27A4, SLC27A5, SLC27A6, SLC28A1, SLC28A2, SLC28A3, SLC29A1, SLC29A2, SLC29A3, SLC29A4, SLC2A1, SLC2A10, SLC2A11, SLC2A12, SLC2A13, SLC2A14, SLC2A2, SLC2A3, SLC2A4, SLC2A5, SLC2A6, SLC2A7, SLC2A8, SLC2A9, SLC30A1, SLC30A10, SLC30A2
SLC30A3, SLC30A4, SLC30A5, SLC30A6, SLC30A7, SLC30A8, SLC30A9, SLC31A1, SLC31A2, SLC32A1, SLC33A1, SLC34A1, SLC34A2, SLC34A3, SLC35A1, SLC35A2, SLC35A3, SLC35A4, SLC35A5, SLC35B1, SLC35B2, SLC35B3, SLC35B4, SLC35C1, SLC35C2, SLC35D1, SLC35D2, SLC35D3, SLC35E1, SLC35E2A, SLC35E2B, SLC35E3, SLC35E4, SLC35F1, SLC35F2, SLC35F3, SLC35F4, SLC35F5, SLC35F6, SLC35G1, SLC35G2, SLC35G3, SLC35G4, SLC35G5, SLC35G6, SLC36A1, SLC36A2, SLC36A3, SLC36A4, SLC37A1
SLC37A2, SLC37A3, SLC37A4, SLC38A1, SLC38A10, SLC38A11, SLC38A2, SLC38A3, SLC38A4, SLC38A5, SLC38A6, SLC38A7, SLC38A8, SLC38A9, SLC39A1, SLC39A10, SLC39A11, SLC39A12, SLC39A13, SLC39A14, SLC39A2, SLC39A3, SLC39A4, SLC39A5, SLC39A6, SLC39A7, SLC39A8, SLC39A9, SLC40A1, SLC41A1, SLC41A2, SLC41A3, SLC43A1, SLC43A2, SLC43A3, SLC44A1, SLC44A2, SLC44A3, SLC44A4, SLC44A5, SLC45A1, SLC45A2, SLC45A3, SLC45A4, SLC46A1, SLC46A2, SLC46A3, SLC47A1, SLC47A2, SLC48A1
SLC49A3, SLC49A4, SLC4A1, SLC4A10, SLC4A11, SLC4A2, SLC4A3, SLC4A4, SLC4A5, SLC4A7, SLC4A8, SLC4A9, SLC50A1, SLC51A, SLC52A1, SLC52A2, SLC52A3, SLC5A1, SLC5A10, SLC5A11, SLC5A12, SLC5A2, SLC5A3, SLC5A4, SLC5A5, SLC5A6, SLC5A7, SLC5A8, SLC5A9, SLC66A1, SLC66A2, SLC66A3, SLC67A1, SLC6A1, SLC6A11, SLC6A12, SLC6A13, SLC6A14, SLC6A15, SLC6A16, SLC6A17, SLC6A18, SLC6A19, SLC6A2, SLC6A20, SLC6A3, SLC6A4, SLC6A5, SLC6A6, SLC6A7
SLC6A8, SLC6A9, SLC7A1, SLC7A10, SLC7A11, SLC7A13, SLC7A14, SLC7A2, SLC7A3, SLC7A4, SLC7A5, SLC7A5P1, SLC7A5P2, SLC7A6, SLC7A7, SLC7A8, SLC7A9, SLC8A1, SLC8A2, SLC8A3, SLC8B1, SLC9A1, SLC9A2, SLC9A3, SLC9A4, SLC9A5, SLC9A6, SLC9A7, SLC9A8, SLC9A9, SLC9B1, SLC9B1P1, SLC9B2, SLC9C1, SLC9C2, SLCO1A2, SLCO1B1, SLCO1B3, SLCO1B3-SLCO1B7, SLCO1B7, SLCO1C1, SLCO2A1, SLCO2B1, SLCO3A1, SLCO4A1, SLCO4C1, SLCO5A1, SLCO6A1, SMLR1, SMO
SMPD2, SNX14, SOAT1, SOAT2, SPAG4, SPCS1, SPCS2, SPG7, SPNS1, SPNS2, SPNS3, SPPL2A, SPPL2B, SPPL3, SPTSSA, SPTSSB, SRD5A1, SRD5A2, SRD5A3, SREBF1, SREBF2, SSPN, SSR3, SSTR1, SSTR2, SSTR3, SSTR4, SSTR5, ST7, ST7L, STARD3, STARD3NL, STEAP1, STEAP1B, STEAP2, STEAP3, STEAP4, STIMATE, STING1, STRA6, STS, STT3A, STT3B, STUM, STX17, SUCNR1, SURF1, SURF4, SV2A, SV2B
SV2C, SVOP, SVOPL, SYNDIG1L, SYNGR1, SYNGR2, SYNGR3, SYNGR4, SYNPR, SYP, SYPL1, SYPL2, SYS1, SYVN1, TAAR1, TAAR2, TAAR3P, TAAR5, TAAR6, TAAR8, TAAR9, TACR1, TACR2, TACR3, TAOK2, TAP1, TAP2, TAPT1, TAS1R1, TAS1R2, TAS1R3, TAS2R1, TAS2R10, TAS2R13, TAS2R14, TAS2R16, TAS2R19, TAS2R2, TAS2R20, TAS2R3, TAS2R30, TAS2R31, TAS2R33, TAS2R36, TAS2R38, TAS2R39, TAS2R4, TAS2R40, TAS2R41, TAS2R42
TAS2R43, TAS2R45, TAS2R46, TAS2R5, TAS2R50, TAS2R60, TAS2R7, TAS2R8, TAS2R9, TBC1D20, TBXA2R, TBXAS1, TCIRG1, TCTA, TECR, TECRL, TEDDM1, TEX2, TEX261, TIMM17A, TIMM17B, TIMM22, TIMM23, TIMM23B, TIMMDC1, TLCD1, TLCD2, TLCD3A, TLCD3B, TLCD4, TLCD5, TM2D1, TM2D2, TM2D3, TM4SF1, TM4SF18, TM4SF19, TM4SF20, TM4SF4, TM4SF5, TM6SF1, TM6SF2, TM7SF2, TM7SF3, TM9SF1, TM9SF2, TM9SF3, TM9SF4, TMBIM1, TMBIM4
TMBIM6, TMC1, TMC2, TMC3, TMC4, TMC5, TMC6, TMC7, TMC8, TMCC1, TMCC2, TMCC3, TMCO1, TMCO3, TMCO4, TMCO6, TMEM100, TMEM101, TMEM104, TMEM105, TMEM106C, TMEM107, TMEM108, TMEM109, TMEM11, TMEM114, TMEM115, TMEM116, TMEM117, TMEM120A, TMEM120B, TMEM121, TMEM125, TMEM126A, TMEM126B, TMEM127, TMEM128, TMEM129, TMEM134, TMEM135, TMEM138, TMEM140, TMEM141, TMEM143, TMEM144, TMEM145, TMEM147, TMEM14A, TMEM14B, TMEM14C
TMEM14DP, TMEM14EP, TMEM150A, TMEM150B, TMEM150C, TMEM151A, TMEM151B, TMEM156, TMEM158, TMEM160, TMEM161A, TMEM161B, TMEM163, TMEM164, TMEM165, TMEM168, TMEM169, TMEM17, TMEM170A, TMEM170B, TMEM171, TMEM174, TMEM175, TMEM176A, TMEM176B, TMEM177, TMEM178A, TMEM178B, TMEM179, TMEM179B, TMEM18, TMEM181, TMEM182, TMEM184A, TMEM184B, TMEM184C, TMEM185A, TMEM185B, TMEM186, TMEM187, TMEM19, TMEM192, TMEM196, TMEM198, TMEM200A, TMEM200B, TMEM200C, TMEM201, TMEM202, TMEM203
TMEM204, TMEM205, TMEM208, TMEM209, TMEM212, TMEM214, TMEM215, TMEM216, TMEM217, TMEM217B, TMEM218, TMEM220, TMEM221, TMEM222, TMEM223, TMEM225, TMEM225B, TMEM229A, TMEM229B, TMEM230, TMEM231, TMEM232, TMEM234, TMEM235, TMEM236, TMEM237, TMEM238, TMEM238L, TMEM239, TMEM240, TMEM241, TMEM242, TMEM243, TMEM244, TMEM245, TMEM247, TMEM248, TMEM249, TMEM250, TMEM252, TMEM253, TMEM254, TMEM255A, TMEM255B, TMEM256, TMEM258, TMEM259, TMEM26, TMEM260, TMEM262
TMEM263, TMEM265, TMEM266, TMEM267, TMEM268, TMEM269, TMEM270, TMEM271, TMEM272, TMEM275, TMEM276, TMEM278, TMEM30A, TMEM30B, TMEM31, TMEM33, TMEM35A, TMEM35B, TMEM37, TMEM38A, TMEM38B, TMEM39A, TMEM39B, TMEM40, TMEM41A, TMEM41B, TMEM42, TMEM43, TMEM44, TMEM45A, TMEM45B, TMEM47, TMEM50A, TMEM50B, TMEM51, TMEM54, TMEM60, TMEM61, TMEM62, TMEM63A, TMEM63B, TMEM63C, TMEM64, TMEM65, TMEM67, TMEM68, TMEM69, TMEM70, TMEM71, TMEM72
TMEM74, TMEM74B, TMEM78, TMEM79, TMEM80, TMEM82, TMEM86A, TMEM86B, TMEM87A, TMEM87B, TMEM88, TMEM8B, TMEM91, TMEM94, TMEM97, TMIGD3, TMPPE, TMTC1, TMTC2, TMTC3, TMTC4, TMUB1, TMUB2, TOMM40, TOMM40L, TP53I11, TPCN1, TPCN2, TPRA1, TPTE, TPTE2, TRAM1, TRAM1L1, TRAM2, TRHR, TRPA1, TRPC1, TRPC3, TRPC4, TRPC5, TRPC6, TRPC7, TRPM1, TRPM2, TRPM3, TRPM4, TRPM5, TRPM6, TRPM7, TRPM8
TRPV1, TRPV2, TRPV3, TRPV4, TRPV5, TRPV6, TSBP1, TSHR, TSPAN1, TSPAN10, TSPAN11, TSPAN12, TSPAN13, TSPAN14, TSPAN15, TSPAN16, TSPAN17, TSPAN18, TSPAN19, TSPAN2, TSPAN3, TSPAN31, TSPAN32, TSPAN33, TSPAN4, TSPAN5, TSPAN6, TSPAN7, TSPAN8, TSPAN9, TSPO, TSPO2, TTYH1, TTYH2, TTYH3, TUSC3, TVP23A, TVP23B, TVP23C, UBAC2, UBIAD1, UBR3, UBXN8, UCP1, UCP2, UCP3, UGCG, UGT2A2, UNC50, UNC79
UNC80, UNC93A, UNC93B1, UPK1A, UPK1B, UTS2R, VANGL1, VANGL2, VDAC1, VEZT, VIPR1, VIPR2, VKORC1, VKORC1L1, VMA12, VMA21, VMP1, VN1R1, VN1R17P, VN1R2, VN1R3, VN1R4, VN1R5, WDR83OS, WFS1, WLS, XCR1, XK, XKR3, XKR4, XKR5, XKR6, XKR7, XKR8, XKR9, XKRX, XKRY, XPR1, YIF1A, YIF1B, YIPF1, YIPF2, YIPF3, YIPF4, YIPF5, YIPF6, YIPF7, ZACN, ZDHHC1, ZDHHC11
ZDHHC11B, ZDHHC12, ZDHHC13, ZDHHC14, ZDHHC15, ZDHHC16, ZDHHC17, ZDHHC18, ZDHHC19, ZDHHC2, ZDHHC20, ZDHHC21, ZDHHC22, ZDHHC23, ZDHHC24, ZDHHC3, ZDHHC4, ZDHHC5, ZDHHC6, ZDHHC7, ZDHHC8, ZDHHC9, ZFYVE27, ZMPSTE24